One subsystem of iRhto1108C (BioModels MODEL2408140001), a genome-scale metabolic model of an unnamed organism: 32 reactions and 34 genes.
The model assigns no subsystems; reactions are grouped by the KEGG pathway of their KEGG reaction, so a group may be only a fragment of its pathway.

1. aspartate kinase, EC 2.7.2.4
   L-aspartate + ATP -> 4-phospho-L-aspartate + ADP  (cytoplasm)
   Genes: HOM3
   KEGG R00480

2. aspartate-semialdehyde dehydrogenase, EC 1.2.1.11
   4-phospho-L-aspartate + H+ + NADPH -> L-aspartate 4-semialdehyde + NADP(+) + phosphate  (cytoplasm)
   Genes: HOM2
   KEGG R02291

3. homoserine dehydrogenase (NADP), EC 1.1.1.3
   L-aspartate 4-semialdehyde + H+ + NADPH -> L-homoserine + NADP(+)  (cytoplasm)
   Genes: HOM6 or (HOM6 and rt8370)
   KEGG R01775

4. homoserine O-trans-acetylase, EC 2.3.1.31
   acetyl-CoA + L-homoserine -> O-acetyl-L-homoserine + coenzyme A  (cytoplasm)
   Genes: MET2
   KEGG R01776

5. cystathionine gamma-synthase, EC 2.5.1.48
   O-acetyl-L-homoserine + L-cysteine -> acetate + L-cystathionine + H+  (cytoplasm)
   Genes: STR2 or rt8357 or rt8374
   KEGG R03217

6. cystathionine b-lyase, EC 4.4.1.8
   L-cystathionine + H2O -> L-homocysteine + ammonium + pyruvate  (cytoplasm)
   Genes: STR3 or rt0389
   KEGG R01286

7. 5-methyltetrahydropteroyltriglutamate-homocysteine S-methyltransferase, EC 2.1.1.14
   L-homocysteine + 5-methyltetrahydropteroyltri-L-glutamic acid -> tetrahydropteroyltri-L-glutamic acid + L-methionine  (cytoplasm)
   Genes: MET6
   KEGG R04405

8. methionine adenosyltransferase, EC 2.5.1.6
   ATP + H2O + L-methionine -> S-adenosyl-L-methionine + phosphate + diphosphate  (cytoplasm)
   Genes: SAM2
   KEGG R00177

9. adenosylmethionine decarboxylase, EC 4.1.1.50
   S-adenosyl-L-methionine + H+ -> S-adenosylmethioninamine + carbon dioxide  (cytoplasm)
   Genes: SPE2
   KEGG R00178

10. spermine synthase, EC 2.5.1.22
   S-adenosylmethioninamine + spermidine -> 5'-S-methyl-5'-thioadenosine + H+ + spermine  (cytoplasm)
   Genes: rt4913
   KEGG R02869

11. 5'-methylthioadenosine phosphorylase, EC 2.4.2.28
   5'-S-methyl-5'-thioadenosine + phosphate -> S-methyl-5-thio-alpha-D-ribose 1-phosphate + adenine  (cytoplasm)
   Genes: MEU1
   KEGG R01402

12. 5-methylthioribose-1-phosphate isomerase, EC 5.3.1.23
   S-methyl-5-thio-alpha-D-ribose 1-phosphate <-> S-methyl-5-thio-D-ribulose 1-phosphate  (cytoplasm)
   Genes: MRI1
   KEGG R04420

13. 5-methylthio-5-deoxy-D-ribulose 1-phosphate dehydratase, EC 4.2.1.109
   S-methyl-5-thio-D-ribulose 1-phosphate -> 5-(methylsulfanyl)-2,3-dioxopentyl phosphate + H2O  (cytoplasm)
   Genes: MDE1
   KEGG R07392

14. 2,3-Diketo-5-methylthiopentyl-1-phosphate phosphohydrolase, EC 3.1.3.77
   5-(methylsulfanyl)-2,3-dioxopentyl phosphate + H2O -> 1,2-Dihydroxy-5-(methylthio)pent-1-en-3-one + phosphate  (cytoplasm)
   Genes: ADI1
   KEGG R07395

15. 1,2-dihydroxy-5-(methylthio)pent-1-en-3-one oxidase, EC 1.13.11.54
   1,2-Dihydroxy-5-(methylthio)pent-1-en-3-one + oxygen -> 4-methylthio-2-oxobutanoate + formate + 2 H+  (cytoplasm)
   Genes: ADI1
   KEGG R07364

16. 2-keto-4-methylthiobutyrate transamination, EC 2.6.1.5
   4-methylthio-2-oxobutanoate + L-glutamate -> 2-oxoglutarate + L-methionine  (cytoplasm)
   Genes: BAT1 or BAT2 or ARO8 or BNA3,ALT2
   KEGG R07396

17. L-cysteine:2-oxoglutarate aminotransferase, EC 2.6.1.3
   2-oxoglutarate + L-cysteine <-> L-glutamate + Mercaptopyruvate  (cytoplasm)
   Genes: rt1784
   KEGG R00895

18. L-cysteate:2-oxoglutarate aminotransferase, EC 2.6.1.1
   L-Cysteate + 2-oxoglutarate <-> 3-Sulfopyruvate + L-glutamate  (cytoplasm)
   Genes: rt1784
   KEGG R02433

19. 3-mercaptopyruvate:cyanide sulfurtransferase
   Mercaptopyruvate + sulphite <-> pyruvate + H2S2O3  (cytoplasm)
   Genes: TUM1
   KEGG R03105

20. 3-Mercaptolactate:NAD+ oxidoreductase
   H+ + Mercaptopyruvate + NADH <-> 3-Mercaptolactate + NAD  (cytoplasm)
   Genes: rt5258
   KEGG R03104

21. 1-aminocyclopropane-1-carboxylate synthase, EC 4.4.1.14
   S-adenosyl-L-methionine <-> 1-Aminocyclopropane-1-carboxylate + 5'-S-methyl-5'-thioadenosine + H+  (cytoplasm)
   Genes: rt0245
   KEGG R00179

22. spermidine synthase, EC 2.5.1.16
   S-adenosylmethioninamine + putrescine -> 5'-S-methyl-5'-thioadenosine + H+ + spermidine  (cytoplasm)
   Genes: LYS9
   KEGG R01920

23. homocysteine S-methyltransferase, EC 2.1.1.10
   S-adenosyl-L-methionine + L-homocysteine -> S-adenosyl-L-homocysteine + H+ + L-methionine  (cytoplasm)
   Genes: MHT1
   KEGG R00650

24. adenosylhomocysteinase, EC 3.3.1.1
   S-adenosyl-L-homocysteine + H2O -> adenosine + L-homocysteine  (cytoplasm)
   Genes: SAH1
   KEGG R00192

25. cystathionine beta-synthase, EC 4.2.1.22
   L-homocysteine + L-serine -> L-cystathionine + H2O  (cytoplasm)
   Genes: CYS4
   KEGG R01290

26. cystathionine g-lyase, EC 4.4.1.1
   L-cystathionine + H2O -> 2-oxobutanoate + L-cysteine + ammonium  (cytoplasm)
   Genes: CYS3
   KEGG R01001

27. O-succinylhomoserine lyase (L-cysteine), EC 2.5.1.48
   L-cysteine + O-succinyl-L-homoserine <-> L-cystathionine + H+ + succinate  (cytoplasm)
   Genes: CYS3 or STR2
   KEGG R03260

28. methionine synthase, EC 2.1.1.14
   5-methyltetrahydrofolate + L-homocysteine -> L-methionine + THF  (cytoplasm)
   Genes: MET6
   KEGG R00946

29. O-acetylhomoserine (thiol)-lyase, EC 2.5.1.49
   O-acetyl-L-homoserine + hydrogen sulfide -> acetate + L-homocysteine  (cytoplasm)
   Genes: MET17
   KEGG R01287

30. homoserine dehydrogenase (NADH), EC 1.1.1.3
   L-aspartate 4-semialdehyde + H+ + NADH -> L-homoserine + NAD  (cytoplasm)
   Genes: HOM6 or (HOM6 and rt8370)
   KEGG R01775

31. serine O-acetyltransferase, EC 2.3.1.30
   acetyl-CoA + L-serine -> O-acetyl-L-serine + coenzyme A  (cytoplasm)
   Genes: rt6880
   KEGG R00586

32. cysteine synthase, EC 2.5.1.47
   O-acetyl-L-serine + hydrogen sulfide -> acetate + L-cysteine  (cytoplasm)
   Genes: MCY1
   KEGG R00897

Genes: BAT1, BAT2, ARO8, BNA3,ALT2, MEU1, MET6, MDE1, MRI1, SAH1, SPE2, HOM3, HOM2, STR3, rt0389, CYS4, CYS3, STR2, rt8357, rt8374, MCY1, MHT1, HOM6, rt8370, MET2, SAM2, MET17, rt6880, TUM1, rt1784, rt5258, rt0245, ADI1, rt4913, LYS9

Subsystem: Cysteine and methionine metabolism